# SP140
Organism: Homo sapiens
Identifier: Q13342
Protein name: Nuclear body protein SP140

Regulation collected from pathway and interaction resources:
- AR (Androgen receptor) regulates transcription of SP140 [HTRIdb; PMID 20610535]
- E2F4 (Transcription factor E2F4) regulates transcription of SP140 [HTRIdb; PMID 17531812]
- FOXP3 (Forkhead box protein P3) regulates transcription of SP140 [HTRIdb; PMID 20554955]
- Binding partners, no direction known: PIN1 [IntAct, Lit-BM-17; PMID 24267382]

Intercellular roles and location: intracellular, receptor